Organism: Homo sapiens

Regulation collected from pathway and interaction resources:
- HIF1A (Hypoxia-inducible factor 1-alpha) regulates transcription of [this gene product] [HTRIdb; PMID 19828020]

Intercellular roles and location: ecm, secreted

Target: LCN10
Identifier: Q6JVE6
Protein name: Epididymal-specific lipocalin-10